source.multivalued (SBML model, repository sybila/biodivine-boolean-models)

IL-1 induces the rapid activation of the latent transcription factor nuclear factor κB (NF-κB) (3, 30, 31).
https://www.ncbi.nlm.nih.gov/pmc/articles/PMC84278/
Differential spatial expression of the chemokine CXCL4/platelet factor-4 marks the progression of fibrosis. The absence of hematopoietic CXCL4 ameliorates the MPN phenotype and reduces stromal cell activation and BM fibrosis.
https://ashpublications.org/blood/article/136/18/2051/461599/Increased-CXCL4-expression-in-hematopoietic-cells


Species
- HSC_quiescence: symbol HSC_proliferation; levels 0-2
- HSC_migration: levels 0-1
- PMF: levels 0-1
- TPO: levels 0-1; fixed
- lTLR: levels 0-1; fixed. Because recent studies implicate Toll-like receptors (TLRs) in the pathogenesis of fibrosis, we sought to investigate the in vitro and in vivo role and mechanism of TLR4-mediated fibroblast responses in fibrogenesis. https://www.ncbi.nlm.nih.gov/pmc/articles/PMC3538029/
- TLRs_M: symbol TLRs4_M; levels 0-1
- TGFb_MK: levels 0-1. TLR4 activation with LPS increased the suppressive effect of DF-MSCs by enhancing their TGF-β production but abrogated that of DP-MSCs by inhibiting their TGF-β production and IDO-1 expression. These contrasting effects were suggested to be correlated with the higher expression of TLR3 and TLR4 in DP-MSCs compared with DF-MSCs. Additionally, activation of TLR3 with Poly(I:C) enhanced the suppressive functions of T-MSCs against Th17 differentiation by increasing programmed death ligand-1 (PD-L1) expression (95). https://www.ncbi.nlm.nih.gov/pmc/articles/PMC5407987/ Because recent studies implic
- ERK_M: levels 0-1
- PI3KAkt_M: levels 0-1
- NfkB_M: levels 0-1
- FoxO3a_M: levels 0-1
- GSK3B_M: levels 0-1
- ROS_M: levels 0-1
- Bcatenin_M: levels 0-1
- VCAM1_M: levels 0-1
- VLA4_H: levels 0-1
- CXCL12_M: levels 0-1. obstructing of CXCr4-CXCL12 axis leads to HSc proliferation (naumann et al., 2010) https://www.ncbi.nlm.nih.gov/pmc/articles/PMC4827072/
- CXCR4_H: levels 0-1
- PI3KAkt_H: levels 0-2
- NfkB_H: levels 0-2
- FoxO3a_H: levels 0-1
- GSK3B_H: levels 0-1
- ROS_H: levels 0-1
- ERK_H: levels 0-1. ERK activates NfkB in HSC https://www.nature.com/articles/s41467-020-14478-8
- Bcatenin_H: levels 0-1
- TLRs_H: symbol TLRs4_H; levels 0-1
- JAK_H: levels 0-2
- STAT_H: levels 0-2
- SOCS_H: levels 0-1
- VLA4_MK: levels 0-1
- TLRs4_MK: levels 0-1
- JAK_MK: levels 0-2
- STAT_MK: levels 0-2
- SOCS_MK: levels 0-1
- PI3KAkt_MK: levels 0-2
- NfkB_H: symbol NfkB_MK; levels 0-2
- PF4_MK: levels 0-1
- IL1: levels 0-1
- IL6: levels 0-1
- GCSF: levels 0-1

Logical rules
- HSC_quiescence: level 1 if PI3KAkt_H = 1; level 2 if PI3KAkt_H = 2; otherwise 0
   inputs: PI3KAkt_H (activates)
- HSC_migration: level 1 if VCAM1_M = 0 and PI3KAkt_H >= 1 or VCAM1_M = 1 and VLA4_H = 0 and PI3KAkt_H >= 1 or VCAM1_M = 1 and VLA4_H = 1 and CXCL12_M = 0 and PI3KAkt_H >= 1 or VCAM1_M = 1 and VLA4_H = 1 and CXCL12_M = 1 and CXCR4_H = 0 and PI3KAkt_H >= 1; otherwise 0
   inputs: VCAM1_M (inhibits), VLA4_H (inhibits), CXCL12_M (inhibits), CXCR4_H (inhibits), PI3KAkt_H (activates)
- PMF: level 1 if HSC_proliferation = 2 and HSC_migration = 1 and TGFb_MK = 1; otherwise 0
   inputs: HSC_quiescence (activates), HSC_migration (activates), TGFb_MK (activates)
- TLRs_M: level 1 if lTLR = 1; otherwise 0
   inputs: lTLR (activates)
- TGFb_MK: level 1 if TLRs4_MK = 1 and PI3KAkt_MK = 2; otherwise 0
   inputs: TLRs4_MK (activates), PI3KAkt_MK (activates)
- ERK_M: level 1 if TLRs4_M = 0 and FoxO3a_M = 0 and ROS_M = 0 and PF4_MK = 1 or TLRs4_M = 0 and FoxO3a_M = 0 and ROS_M = 1 or TLRs4_M = 1 and FoxO3a_M = 0; otherwise 0
   inputs: TLRs_M (activates), FoxO3a_M (inhibits), ROS_M (activates), PF4_MK (activates)
- PI3KAkt_M: level 1 if TLRs4_M = 0 and TGFb_MK = 0 and ROS_M = 1 or TLRs4_M = 0 and TGFb_MK = 1 or TLRs4_M = 1; otherwise 0
   inputs: TLRs_M (activates), TGFb_MK (activates), ROS_M (activates)
- NfkB_M: level 1 if TLRs4_M = 0 and ERK_M = 0 and PI3KAkt_M = 0 and ROS_M = 1 or TLRs4_M = 0 and ERK_M = 0 and PI3KAkt_M = 1 or TLRs4_M = 0 and ERK_M = 1 or TLRs4_M = 1; otherwise 0
   inputs: TLRs_M (activates), ERK_M (activates), PI3KAkt_M (activates), ROS_M (activates)
- FoxO3a_M: level 1 if PI3KAkt_M = 0 and ROS_M = 0 and Bcatenin_M = 1 or PI3KAkt_M = 0 and ROS_M = 1; otherwise 0
   inputs: PI3KAkt_M (inhibits), ROS_M (activates), Bcatenin_M (activates)
- GSK3B_M: level 1 if PI3KAkt_M = 0; otherwise 0
   inputs: PI3KAkt_M (inhibits)
- ROS_M: level 1 if TLRs4_M = 0 and FoxO3a_M = 0 or TLRs4_M = 0 and FoxO3a_M = 1 and IL1 = 1 or TLRs4_M = 1; otherwise 0
   inputs: TLRs_M (activates), FoxO3a_M (inhibits), IL1 (activates)
- Bcatenin_M: level 1 if GSK3B_M = 0; otherwise 0
   inputs: GSK3B_M (inhibits)
- VCAM1_M: level 1 if TGFb_MK = 0 or TGFb_MK = 1 and PI3KAkt_M = 0 and NfkB_M = 0 and Bcatenin_M = 0 or TGFb_MK = 1 and PI3KAkt_M = 0 and NfkB_M = 1 or TGFb_MK = 1 and PI3KAkt_M = 1; otherwise 0
   inputs: TGFb_MK (inhibits), PI3KAkt_M (activates), NfkB_M (activates), Bcatenin_M (inhibits)
- VLA4_H: level 1 if VCAM1_M = 1 and CXCR4_H = 1; otherwise 0
   inputs: VCAM1_M (activates), CXCR4_H (activates)
- CXCL12_M: level 1 if TGFb_MK = 0 or TGFb_MK = 1 and Bcatenin_M = 0; otherwise 0
   inputs: TGFb_MK (inhibits), Bcatenin_M (inhibits)
- CXCR4_H: level 1 if CXCL12_M = 1 and GCSF = 0; otherwise 0
   inputs: CXCL12_M (activates), GCSF (inhibits)
- PI3KAkt_H: level 1 if TGFb_MK = 0 and VLA4_H = 0 and CXCR4_H = 0 and ROS_H = 0 and TLRs4_H = 1 and STAT_H = 1 or TGFb_MK = 0 and VLA4_H = 0 and CXCR4_H = 0 and ROS_H = 1 and STAT_H = 1 or TGFb_MK = 0 and VLA4_H = 0 and CXCR4_H = 1 and STAT_H = 1 or TGFb_MK = 0 and VLA4_H = 1 and STAT_H = 1 or TGFb_MK = 1 and STAT_H = 1; level 2 if TGFb_MK = 0 and VLA4_H = 0 and CXCR4_H = 0 and ROS_H = 0 and TLRs4_H = 1 and STAT_H = 2 or TGFb_MK = 0 and VLA4_H = 0 and CXCR4_H = 0 and ROS_H = 1 and STAT_H = 2 or TGFb_MK = 0 and VLA4_H = 0 and CXCR4_H = 1 and STAT_H = 2 or TGFb_MK = 0 and VLA4_H = 1 and STAT_H = 2 or TGFb_MK = 1 and STAT_H = 2; otherwise 0
   inputs: TGFb_MK (activates), VLA4_H (activates), CXCR4_H (activates), ROS_H (activates), TLRs_H (activates), STAT_H (activates)
- NfkB_H: level 1 if PI3KAkt_H <= 1 and ROS_H = 0 and ERK_H = 0 and TLRs4_H = 1 or PI3KAkt_H <= 1 and ROS_H = 0 and ERK_H = 1 or PI3KAkt_H <= 1 and ROS_H = 1; level 2 if PI3KAkt_H = 2; otherwise 0
   inputs: PI3KAkt_H (activates), ROS_H (activates), ERK_H (activates), TLRs_H (activates)
- FoxO3a_H: level 1 if PI3KAkt_H = 0 and ROS_H = 0 and Bcatenin_H = 1 or PI3KAkt_H = 0 and ROS_H = 1; otherwise 0
   inputs: PI3KAkt_H (inhibits), ROS_H (activates), Bcatenin_H (activates)
- GSK3B_H: level 1 if PI3KAkt_H <= 1; otherwise 0
   inputs: PI3KAkt_H (inhibits)
- ROS_H: level 1 if FoxO3a_H = 0 or FoxO3a_H = 1 and TLRs4_H = 0 and IL1 = 1 or FoxO3a_H = 1 and TLRs4_H = 1; otherwise 0
   inputs: FoxO3a_H (inhibits), TLRs_H (activates), IL1 (activates)
- ERK_H: level 1 if VLA4_H = 0 and CXCR4_H = 0 and FoxO3a_H = 0 and GSK3B_H = 0 and ROS_H = 0 and PF4_MK = 1 or VLA4_H = 0 and CXCR4_H = 0 and FoxO3a_H = 0 and GSK3B_H = 0 and ROS_H = 1 or VLA4_H = 0 and CXCR4_H = 1 and PI3KAkt_H = 0 and FoxO3a_H = 0 and GSK3B_H = 0 and ROS_H = 0 and PF4_MK = 1 or VLA4_H = 0 and CXCR4_H = 1 and PI3KAkt_H = 0 and FoxO3a_H = 0 and GSK3B_H = 0 and ROS_H = 1 or VLA4_H = 0 and CXCR4_H = 1 and PI3KAkt_H >= 1 and FoxO3a_H = 0 and GSK3B_H = 0 or VLA4_H = 1 and FoxO3a_H = 0 and GSK3B_H = 0; otherwise 0
   inputs: VLA4_H (activates), CXCR4_H (activates), PI3KAkt_H (activates), FoxO3a_H (inhibits), GSK3B_H (inhibits), ROS_H (activates), PF4_MK (activates)
- Bcatenin_H: level 1 if GSK3B_H = 0; otherwise 0
   inputs: GSK3B_H (inhibits)
- TLRs_H: level 1 if lTLR = 1; otherwise 0
   inputs: lTLR (activates)
- JAK_H: level 1 if TPO = 0 and SOCS_H = 0 or TPO = 1 and SOCS_H = 0 and IL6 = 0; level 2 if TPO = 1 and SOCS_H = 0 and IL6 = 1; otherwise 0
   inputs: TPO (activates), SOCS_H (inhibits), IL6 (activates)
- STAT_H: level 1 if JAK_H = 1; level 2 if JAK_H = 2; otherwise 0
   inputs: JAK_H (activates)
- SOCS_H: level 1 if STAT_H >= 1; otherwise 0
   inputs: STAT_H (activates)
- VLA4_MK: level 1 if VCAM1_M = 1; otherwise 0
   inputs: VCAM1_M (activates)
- TLRs4_MK: level 1 if lTLR = 1; otherwise 0
   inputs: lTLR (activates)
- JAK_MK: level 1 if TPO = 0 and SOCS_MK = 0 or TPO = 1 and SOCS_MK = 0 and IL6 = 0; level 2 if TPO = 1 and SOCS_MK = 0 and IL6 = 1; otherwise 0
   inputs: TPO (activates), SOCS_MK (inhibits), IL6 (activates)
- STAT_MK: level 1 if JAK_MK = 1; level 2 if JAK_MK = 2; otherwise 0
   inputs: JAK_MK (activates)
- SOCS_MK: level 1 if STAT_MK >= 1; otherwise 0
   inputs: STAT_MK (activates)
- PI3KAkt_MK: level 1 if VLA4_MK = 0 and STAT_MK = 1 or VLA4_MK = 1 and STAT_MK = 0; level 2 if VLA4_MK = 0 and STAT_MK = 2 or VLA4_MK = 1 and STAT_MK >= 1; otherwise 0
   inputs: VLA4_MK (activates), STAT_MK (activates)
- NfkB_H (NfkB_MK): level 1 if TLRs4_MK = 0 and PI3KAkt_MK >= 1 or TLRs4_MK = 1 and PI3KAkt_MK = 0; level 2 if TLRs4_MK = 1 and PI3KAkt_MK >= 1; otherwise 0
   inputs: TLRs4_MK (activates), PI3KAkt_MK (activates)
- PF4_MK: level 1 if TLRs4_MK = 1; otherwise 0
   inputs: TLRs4_MK (activates)
- IL1: level 1 if NfkB_M = 0 and ROS_M = 0 and NfkB_H <= 1 and ROS_H = 1 or NfkB_M = 0 and ROS_M = 0 and NfkB_H = 2 or NfkB_M = 0 and ROS_M = 1 or NfkB_M = 1; otherwise 0
   inputs: NfkB_M (activates), ROS_M (activates), NfkB_H (activates), ROS_H (activates)
- IL6: level 1 if NfkB_M = 0 and NfkB_H <= 1 and NfkB_MK = 0 and PF4_MK = 1 or NfkB_M = 0 and NfkB_H <= 1 and NfkB_MK >= 1 or NfkB_M = 0 and NfkB_H = 2 or NfkB_M = 1; otherwise 0
   inputs: NfkB_M (activates), NfkB_H (activates), NfkB_H (NfkB_MK) (activates), PF4_MK (activates)
- GCSF: level 1 if lTLR = 1; otherwise 0
   inputs: lTLR (activates)